Curated chemical-gene interactions, Comparative Toxicogenomics Database
Organism: Bos taurus

Interactions in context:
- Edetic Acid inhibits the reaction [[Potassium Dichromate co-treated with the compound] results in increased phosphorylation of ALB protein] (PMID 16335795)
- [Potassium Dichromate co-treated with the compound] results in increased phosphorylation of ALB protein (PMID 16335795)
- [the compound binds to and affects the activity of P2RY2 protein] which affects the secretion of Chlorides (PMID 18322271)

Effects on cell and tissue processes:
- the compound results in increased apoptotic DNA fragmentation, in Pulmonary Artery, Endothelial Cells, Cells, Cultured (PMID 9277463)
- alpha,beta-methyleneadenosine 5'-diphosphate inhibits the reaction [the compound results in increased apoptotic DNA fragmentation], in Pulmonary Artery, Endothelial Cells, Cells, Cultured (PMID 9277463)
- Dipyridamole inhibits the reaction [the compound results in increased apoptotic DNA fragmentation], in Pulmonary Artery, Endothelial Cells, Cells, Cultured (PMID 9277463)
- the compound results in increased apoptotic process, in Pulmonary Artery, Endothelial Cells, Cells, Cultured (PMID 9277463)
- alpha,beta-methyleneadenosine 5'-diphosphate inhibits the reaction [the compound results in increased apoptotic process], in Pulmonary Artery, Endothelial Cells, Cells, Cultured (PMID 9277463)
- Dipyridamole inhibits the reaction [the compound results in increased apoptotic process], in Pulmonary Artery, Endothelial Cells, Cells, Cultured (PMID 9277463)
- [Resveratrol affects regulation of ATP metabolic process] which results in increased abundance of the compound, in Ovarian Follicle, Oocytes, Cells, Cultured (PMID 25866375)

Compound: Adenosine Triphosphate (MeSH D000255)
